# Methyl 2-diazoacetamidohexanoate
KEGG compound C04130

Properties:
* Formula: C9H16N3O3
* Exact mass: 214.1192
* Mol weight: 214.2416

Cross-references:
* PubChem: 6816
* NIKKAJI: J2.746.933G
